One subsystem of Gautam2020-Metabolic network of Thermotoga sp. Strain RQ7 (BioModels BIOMD0000001092), a genome-scale metabolic model of Thermotoga sp. RQ7: 7 reactions and 4 genes.
The model assigns no subsystems; reactions are grouped by the KEGG pathway of their KEGG reaction, so a group may be only a fragment of its pathway.

reaction | equation | compartment | EC | gene rule | PMID
4-amino-4-deoxychorismate synthase | Chorismate + L-Glutamine => 4-amino-4-deoxychorismate + L-Glutamate | cytosol | 2.6.1.85 | - | -
4-aminobenzoate synthase | 4-amino-4-deoxychorismate => 4-Aminobenzoate + H + Pyruvate | cytosol | 4.1.3.38 | - | -
Dihydrofolate synthase | ATP + Dihydropteroate + L-Glutamate => ADP + 7,8-Dihydrofolate + H + Phosphate | cytosol | 6.3.2.12, 6.3.2.17 | TRQ7_RS04070 | -
Dihydrofolate reductase | 7,8-Dihydrofolate + H + NADPH <=> NADP + 5,6,7,8-Tetrahydrofolate | cytosol | 1.5.1.3 | TRQ7_RS05415 | -
Alkaline phosphatase Dihydroneopterin | 2-Amino-4-hydroxy-6-(erythro-1,2,3-trihydroxypropyl)dihydropteridine triphosphate + 3 H2O => Dihydroneopterin + 2 H + 3 Phosphate | cytosol | 3.1.3.1 | TRQ7_RS04125 | -
Dihydroneopterin triphosphate pyrophosphatase | 2-Amino-4-hydroxy-6-(erythro-1,2,3-trihydroxypropyl)dihydropteridine triphosphate + H2O => Dihydroneopterin monophosphate + H + Diphosphate | cytosol | 3.6.1.67 | TRQ7_RS03205 | -
Dihydroneopterin monophosphate dephosphorylase | Dihydroneopterin monophosphate + H2O => Dihydroneopterin + Phosphate | cytosol | 3.6.1.- | TRQ7_RS03205 | -

Subsystem: Folate biosynthesis